Relations of Homo sapiens LMNB2 in Comparative Toxicogenomics Database, through Pathway Commons
Gene-to-gene relations here were derived automatically, often by joining two papers through a shared chemical. They need not mean that one gene acts on the other.

LMNB2 has its expression controlled by ESR2 [PMID 19059307, 20884965]; INS [PMID 28628672]; PIK3CA [PMID 20453058].
LMNB2 has its state changed by ADIPOQ [PMID 19081562, 27156127]; AKR1C3 [PMID 19010312, 20036328, 27156127]; BMP15 [PMID 22366471, 27156127]; BMP2 [PMID 23313114, 27156127]; CGA [PMID 19501113, 20378682, 22451503, 27156127]; CGB3 [PMID 8263139, 18191855, 19368227, 20130263, 22429990, 22461451 and 2 more]; CGB5 [PMID 8263139, 18191855, 19368227, 20130263, 22429990, 22461451 and 2 more]; CGB8 [PMID 8263139, 18191855, 19368227, 20130263, 22429990, 22461451 and 2 more]; COMT [PMID 15288375, 27156127]; CXCL8 [PMID 25435355, 28238931]; CYP19A1 [PMID 9435150, 16024248, 16030167, 16054388, 16569475, 21259292 and 4 more]; CYP1A1 [PMID 27156127, 31374317]; CYP2C19 [PMID 9714305, 27156127]; ESR1 [PMID 16061840, 27156127]; ESRRA [PMID 20351196, 27156127]; FGF8 [PMID 27156127]; FGF9 [PMID 22798350, 27156127]; FSHB [PMID 8263139, 17028438, 18535249, 19081562, 19501113, 22067323 and 12 more]; GCLC [PMID 18556457, 28229933]; GDF9 [PMID 22366471, 27156127]; HSD17B1 [PMID 16054388, 18855374, 27156127]; HSD17B12 [PMID 16166196, 17280614, 17641292, 27156127]; HSD17B2 [PMID 16054388, 27156127]; HSD17B4 [PMID 16054388, 27156127]; HSD17B7 [PMID 16054388, 27156127].
LMNB2 has its state changed by HSPA1A [PMID 25435355, 31730894]; IGF1 [PMID 17656051, 19081562, 21239528, 21315524, 22798350, 23152920 and 2 more]; IGF2 [PMID 24055520, 27156127]; LHB [PMID 8263139, 19394185, 23433069, 27156127]; NAMPT [PMID 23315983, 27156127]; PRL [PMID 2943108, 12650681, 27156127]; SLC39A8 [PMID 18556457, 28229933]; SP1 [PMID 18556457, 28229933]; SULT1E1 [PMID 27156127]; TGFB1 [PMID 18635743, 27156127]; TNF [PMID 16030167, 27156127].
LMNB2 is affected by 1-chloro-2,4-dinitrobenzene; 17beta-estradiol [PMID 27156127]; 2,4,6-tribromophenol [PMID 31675489]; 2,4-dibromophenyl 2,4,6-tribromophenyl ether [PMID 31675489]; 3,3',5,5'-tetrabromobisphenol A [PMID 31675489]; 3-isobutyl-1-methyl-7H-xanthine [PMID 28628672]; 5-fluorouracil [PMID 34151400]; AM-251 [PMID 16500647]; Bisphenol B [PMID 34186270]; Copper [PMID 20971185, 30911355]; Enterolactone [PMID 19167446]; FR900359 [PMID 37730182]; Resveratrol [PMID 19167446]; aminoglutethimide [PMID 26102013]; atrazine [PMID 22378314]; benzo[a]pyrene [PMID 25435355, 27901495, 32234424]; bisphenol A [PMID 21786754, 25181051, 28628672, 30903817, 31675489, 37567409]; bisphenol F [PMID 34186270]; cadmium dichloride [PMID 28229933]; caffeine [PMID 35688186]; chelator [PMID 30911355]; cobalt dichloride [PMID 19320972, 19376846]; copper(II) oxide [PMID 22077320]; copper(II) sulfate [PMID 19549813]; coumarin [PMID 35688186].
LMNB2 is affected by coumestrol [PMID 19167446]; cyclosporin A [PMID 25562108, 27989131]; decabromodiphenyl ether [PMID 31675489]; dexamethasone [PMID 28628672]; dioxygen [PMID 26516004]; flavone [PMID 14750173]; genistein [PMID 20884965]; indometacin [PMID 28628672]; ivermectin [PMID 32959892]; lead(0) [PMID 28903495]; methylmercury chloride [PMID 23179753]; nickel atom [PMID 25583101]; paraoxon [PMID 20931991]; raloxifene hydrochloride [PMID 14699072, 19059307]; sodium arsenite [PMID 12377979, 28229933, 28595984, 34032870]; sunitinib [PMID 31533062]; tamoxifen [PMID 14699072, 19059307]; tert-butyl hydroperoxide [PMID 15336504]; thapsigargin [PMID 22378314]; tunicamycin [PMID 22378314]; valproic acid [PMID 25979313, 29154799].
LMNB2 is in a complex with ESR1.